Reaction: 4'-hydroxy torasemide (MNXM744921) [side 1] = 4'-hydroxy torasemide (MNXM744921) [side 2]
Mass and charge balanced. Transport between compartments.
Compounds:
- 4'-hydroxy torasemide (MNXM744921; chebi:155915), C16H20N4O4S, charge 0, SMILES CC1=C(O)C=CC(NC2=C(S(=O)(=O)NC(=O)NC(C)C)C=NC=C2)=C1

The same reaction in each source database:
- BiGG: Torasemide-M3 [model boundary] = Torasemide-M3 [extracellular]
- BiGG: Torasemide-M3 [endoplasmic reticulum] = Torasemide-M3 [cytosol]

Names: Exchange reaction for Torasemide-M3 in hepatic vein

Source identifiers: BiGG EX_tmdm3_e, BiGG TMDM3itr
MetaNetX MNXR157158
